4-Hydroxybenzoylformate (cpd02259) in ModelSEED biochemistry

formula C8H5O4, charge -1, mass 165.0; SMILES O=C([O-])C(=O)c1ccc(O)cc1; InChIKey KXFJZKUFXHWWAJ-UHFFFAOYSA-M

Synonyms: (4-hydroxyphenyl)(oxo)acetate; 2-(4-Hydroxyphenyl)-2-oxoacetate; 2-(4-hydroxyphenyl)-2-oxo-acetic acid; 2-(4-hydroxyphenyl)-2-oxoacetate; 4-Hydroxyphenylglyoxylate; 4-Hydroxyphenylglyoxylic acid; 4-hydroxyphenylglyoxylate; p-hydroxybenzoylformate

KEGG C03590; MetaCyc CPD-142; ChEBI 58586

Formed in:
- 2-Oxoglutarate + D-4-Hydroxyphenylglycine <=> L-Glutamate + 4-Hydroxybenzoylformate (rxn02956, EC 2.6.1.72)
- FMN + (S)-4-Hydroxymandelate <=> FMNH2 + 4-Hydroxybenzoylformate (rxn04482)
- (S)-4-Hydroxymandelate + A <=> 4-Hydroxybenzoylformate + AH2 (rxn06609, EC 1.1.99.31)
- 2-Oxoglutarate + D-4-hydroxyphenylglycine <=> L-Glutamate + 4-Hydroxybenzoylformate (rxn17659, EC 2.6.1.72)
- (S)-4-Hydroxymandelate + Acceptor <=> 4-Hydroxybenzoylformate + Donor-H2 (rxn18922)
- O2 + (S)-4-Hydroxymandelate => H2O2 + 4-Hydroxybenzoylformate (rxn39737, EC 1.1.3.46)
- (S)-4-Hydroxymandelate + ETR-Quinones <=> 4-Hydroxybenzoylformate + ETR-Quinols (rxn44763)
Consumed in:
- H+ + 4-Hydroxybenzoylformate => CO2 + p-Hydroxybenzaldehyde (rxn01933, EC 4.1.1.7)
- L-Tyrosine + 4-Hydroxybenzoylformate <=> p-hydroxyphenylpyruvate + L-4-Hydroxyphenylglycine (rxn04475, EC 2.6.1.103)